Visual signal transduction: Rods
Source: NCI Pathway Interaction Database, through Pathway Commons. Organism: Homo sapiens.
Pathway Commons derived these pairs by rule from the database's reactions. Any PMIDs belong to those reactions, and may not test the pair.

Binary relations derived from the pathway's reactions:
Ca ++ affects GUCA1A, GUCA1B, GUCA1C.
Each of GTP, 3',5'-cyclic GMP affects CNGA1, CNGB1.
11-cis-retinal affects RHO.
all-trans-retinal affects GNAT1, GNB1, GNGT1, RHO, SAG.
Each of CD247, CD3D, CD3E, CD3G changes the state of CALM1, CALM2, CALM3 [PMID 1883394, 8125934, 9846481, 10677043, 11287959, 11972023 and 13 more]; CAMK2A [PMID 1883394, 8125934, 9846481, 10677043, 10777564, 11287959 and 16 more]; CSNK1A1, NFATC3 [PMID 1883394, 8125934, 9630228, 9846481, 10677043, 11287959 and 11 more]; FKBP1A [PMID 1715244, 1883394, 8125934, 9846481, 10677043, 11287959 and 11 more]; MAPK1, MAPK3 [PMID 1330321, 1883394, 7898932, 7992057, 8125934, 8223433 and 84 more]; NFATC2 [PMID 1883394, 8125934, 9846481, 10677043, 10788511, 11030334 and 14 more]; NOS3 [PMID 1883394, 8125934, 9846481, 10677043, 11287959, 11972023 and 11 more]; PPP3CB [PMID 1883394, 8125934, 9846481, 10677043, 11287959, 11972023 and 11 more]; PRKCA [PMID 1883394, 8125934, 8486706, 8903320, 9296496, 9398617 and 21 more]; PRKCB [PMID 1883394, 8125934, 8903320, 9296496, 9846481, 10327068 and 16 more]; PRKCD [PMID 1883394, 8125934, 9846481, 10677043, 11171046, 11287959 and 12 more]; PRKCG [PMID 1883394, 8125934, 9296496, 9846481, 10677043, 11287959 and 12 more]; PRRT2 [PMID 1883394, 8125934, 9846481, 10677043, 11287959, 11532940 and 11 more]; PTK2B [PMID 1883394, 8125934, 9846481, 10677043, 11287959, 11972023 and 12 more]; PTK2 [PMID 1883394, 8125934, 9846481, 10583594, 10677043, 11287959 and 13 more]; RASGRP2 [PMID 1883394, 8125934, 9846481, 10677043, 10918068, 11287959 and 12 more]; SPHK1 [PMID 1883394, 8125934, 9846481, 10463951, 10677043, 11287959 and 11 more].
Each of CD4, CNGA3, CNGB3, FLNA, HLA-DRA, SH3BP2, TRAC, TRBC1 changes the state of CALM1, CALM2, CALM3 [PMID 1883394, 8125934, 9846481, 10677043, 11287959, 11972023 and 13 more]; CAMK2A [PMID 1883394, 8125934, 9846481, 10677043, 10777564, 11287959 and 16 more]; CSNK1A1, NFATC3 [PMID 1883394, 8125934, 9630228, 9846481, 10677043, 11287959 and 11 more]; FKBP1A [PMID 1715244, 1883394, 8125934, 9846481, 10677043, 11287959 and 11 more]; MAPK1, MAPK3 [PMID 1330321, 1883394, 7898932, 7992057, 8125934, 8223433 and 84 more]; NFATC2 [PMID 1883394, 8125934, 9846481, 10677043, 10788511, 11030334 and 14 more]; NOS3 [PMID 1883394, 8125934, 9846481, 10677043, 11287959, 11972023 and 11 more]; PPP3CB [PMID 1883394, 8125934, 9846481, 10677043, 11287959, 11972023 and 11 more]; PRKCA [PMID 1883394, 8125934, 8486706, 8903320, 9296496, 9398617 and 21 more]; PRKCB [PMID 1883394, 8125934, 8903320, 9296496, 9846481, 10327068 and 16 more]; PRKCD [PMID 1883394, 8125934, 9846481, 10677043, 11171046, 11287959 and 12 more]; PRKCG [PMID 1883394, 8125934, 9296496, 9846481, 10677043, 11287959 and 12 more]; PRRT2 [PMID 1883394, 8125934, 9846481, 10677043, 11287959, 11532940 and 11 more]; PTK2B [PMID 1883394, 8125934, 9846481, 10677043, 11287959, 11972023 and 12 more]; PTK2 [PMID 1883394, 8125934, 9846481, 10583594, 10677043, 11287959 and 11 more]; RASGRP2 [PMID 1883394, 8125934, 9846481, 10677043, 10918068, 11287959 and 12 more]; SPHK1 [PMID 1883394, 8125934, 9846481, 10463951, 10677043, 11287959 and 11 more].
Each of CNGA1, CNGB1 changes the state of CALM1 [PMID 1379636, 1883394, 2422346, 2457685, 2578616, 6122609 and 34 more]; CALM2, CALM3 [PMID 1883394, 8125934, 9846481, 10677043, 11287959, 11972023 and 13 more]; CAMK2A [PMID 1379636, 1883394, 2422346, 2457685, 2578616, 7682292 and 27 more]; CSNK1A1 [PMID 1883394, 8125934, 9630228, 9846481, 10677043, 11287959 and 11 more]; FKBP1A [PMID 1715244, 1883394, 8125934, 9846481, 10677043, 11287959 and 11 more]; MAPK1, MAPK3 [PMID 1330321, 1883394, 7898932, 7992057, 8125934, 8223433 and 84 more]; NFATC2 [PMID 1379636, 1883394, 2422346, 2457685, 2578616, 7682292 and 28 more]; NFATC3 [PMID 1379636, 1883394, 2422346, 2457685, 2578616, 7682292 and 25 more]; NOS3 [PMID 1883394, 8125934, 9846481, 10677043, 11287959, 11972023 and 11 more]; PPP3CB [PMID 1379636, 1883394, 2422346, 2457685, 2578616, 7682292 and 29 more]; PRKCA [PMID 1379636, 1883394, 2422346, 2457685, 2578616, 7682292 and 36 more]; PRKCB [PMID 1379636, 1883394, 2422346, 2457685, 2578616, 7682292 and 30 more]; PRKCD [PMID 1379636, 1883394, 2422346, 2457685, 2578616, 7682292 and 22 more]; PRKCG [PMID 1883394, 8125934, 9296496, 9846481, 10677043, 11287959 and 12 more]; PRRT2 [PMID 1883394, 8125934, 9846481, 10677043, 11287959, 11532940 and 11 more]; PTK2B [PMID 1883394, 8125934, 9846481, 10677043, 11287959, 11972023 and 12 more]; PTK2 [PMID 1883394, 8125934, 9846481, 10583594, 10677043, 11287959 and 11 more]; RASGRP2 [PMID 1379636, 1883394, 2422346, 2457685, 2578616, 7682292 and 27 more]; SPHK1 [PMID 1883394, 8125934, 9846481, 10463951, 10677043, 11287959 and 11 more].
Each of GNAI1, GNAI2, GNAI3, GNAO1, GNAZ changes the state of CALM1, CALM2, CALM3 [PMID 1883394, 8125934, 9846481, 10677043, 11287959, 11972023 and 13 more]; CAMK2A [PMID 1883394, 8125934, 9846481, 10677043, 10777564, 11287959 and 16 more]; CSNK1A1, NFATC3 [PMID 1883394, 8125934, 9630228, 9846481, 10677043, 11287959 and 11 more]; FKBP1A [PMID 1715244, 1883394, 8125934, 9846481, 10677043, 11287959 and 11 more]; MAPK1, MAPK3 [PMID 1330321, 1883394, 7898932, 7992057, 8125934, 8223433 and 84 more]; NFATC2 [PMID 1883394, 8125934, 9846481, 10677043, 10788511, 11030334 and 14 more]; NOS3 [PMID 1883394, 8125934, 9846481, 10376603, 10677043, 11029403 and 18 more]; PPP3CB [PMID 1883394, 8125934, 9846481, 10677043, 11287959, 11972023 and 11 more]; PRKCA [PMID 1883394, 8125934, 8486706, 8903320, 9296496, 9398617 and 21 more]; PRKCB [PMID 1883394, 8125934, 8903320, 9296496, 9846481, 10327068 and 16 more]; PRKCD [PMID 1883394, 8125934, 9846481, 10677043, 11171046, 11287959 and 12 more]; PRKCG [PMID 1883394, 8125934, 9296496, 9846481, 10677043, 11287959 and 12 more]; PRRT2 [PMID 1883394, 8125934, 9846481, 10677043, 11287959, 11532940 and 11 more]; PTK2B [PMID 1883394, 8125934, 9846481, 10677043, 11287959, 11972023 and 12 more]; PTK2 [PMID 1883394, 8125934, 9846481, 10583594, 10677043, 10753828 and 15 more]; RASGRP2 [PMID 1883394, 8125934, 9846481, 10677043, 10918068, 11287959 and 12 more]; SPHK1 [PMID 1883394, 8125934, 9846481, 10463951, 10677043, 11287959 and 11 more].
Each of GNAT1, PDE6A, PDE6B, PDE6G changes the state of CNGA1, CNGB1.
Each of GNB5, RGS9, RGS9BP changes the state of GNAT1, PDE6A, PDE6B, PDE6G [PMID 9459445, 10051575, 10564809, 10676965, 11601986, 12119397 and 4 more].
Each of GUCA1A, GUCA1B, GUCA1C, GUCY2D, GUCY2F changes the state of PRKG1 [PMID 1356371, 7777544, 7983048, 9119368, 9571173, 10037746 and 7 more].
HLA-DRB1 changes the state of CALM1, CALM2, CALM3 [PMID 1883394, 8125934, 9846481, 10677043, 11287959, 11972023 and 13 more]; CAMK2A [PMID 1883394, 8125934, 9846481, 10677043, 10777564, 11287959 and 16 more]; CSNK1A1, NFATC3 [PMID 1883394, 8125934, 9630228, 9846481, 10677043, 11287959 and 11 more]; FKBP1A [PMID 1715244, 1883394, 8125934, 9846481, 10677043, 11287959 and 11 more]; MAPK1, MAPK3 [PMID 1330321, 1883394, 7898932, 7992057, 8125934, 8223433 and 84 more]; NFATC2 [PMID 1883394, 8125934, 9846481, 10677043, 10788511, 11030334 and 14 more]; NOS3 [PMID 1883394, 8125934, 9846481, 10677043, 11287959, 11972023 and 11 more]; PPP3CB [PMID 1883394, 8125934, 9846481, 10677043, 11287959, 11972023 and 11 more]; PRKCA [PMID 1883394, 8125934, 8486706, 8903320, 9296496, 9398617 and 21 more]; PRKCB [PMID 1883394, 8125934, 8903320, 9296496, 9846481, 10327068 and 16 more]; PRKCD [PMID 1883394, 8125934, 9846481, 10677043, 11171046, 11287959 and 12 more]; PRKCG [PMID 1883394, 8125934, 9296496, 9846481, 10677043, 11287959 and 12 more]; PRRT2 [PMID 1883394, 8125934, 9846481, 10677043, 11287959, 11532940 and 11 more]; PTK2B [PMID 1883394, 8125934, 9846481, 10677043, 11287959, 11972023 and 12 more]; PTK2 [PMID 1883394, 8125934, 9388267, 9706149, 9755104, 9846481 and 22 more]; RASGRP2 [PMID 1883394, 8125934, 9846481, 10677043, 10918068, 11287959 and 12 more]; SPHK1 [PMID 1883394, 8125934, 9846481, 10463951, 10677043, 11287959 and 11 more].
IFNG changes the state of CALM1 [PMID 1883394, 8125934, 9846481, 10677043, 11287959, 11972023 and 17 more]; CALM2, CALM3 [PMID 1883394, 8125934, 9846481, 10677043, 11287959, 11972023 and 13 more]; CAMK2A [PMID 1883394, 8125934, 9846481, 10677043, 10777564, 11287959 and 16 more]; CSNK1A1, NFATC3 [PMID 1883394, 8125934, 9630228, 9846481, 10677043, 11287959 and 11 more]; FKBP1A [PMID 1715244, 1883394, 8125934, 9846481, 10677043, 11287959 and 11 more]; MAPK1, MAPK3 [PMID 1330321, 1883394, 7898932, 7992057, 8125934, 8223433 and 86 more]; NFATC2 [PMID 1883394, 8125934, 9846481, 10677043, 10788511, 11030334 and 14 more]; NOS3 [PMID 1883394, 8125934, 9846481, 10677043, 11287959, 11972023 and 13 more]; PPP3CB [PMID 1883394, 8125934, 9846481, 10677043, 11287959, 11972023 and 11 more]; PRKCA [PMID 1883394, 8125934, 8486706, 8903320, 9296496, 9398617 and 21 more]; PRKCB [PMID 1883394, 8125934, 8903320, 9296496, 9846481, 10327068 and 16 more]; PRKCD [PMID 1883394, 8125934, 9846481, 10677043, 11171046, 11287959 and 12 more]; PRKCG [PMID 1883394, 8125934, 9296496, 9846481, 10677043, 11287959 and 12 more]; PRRT2 [PMID 1883394, 8125934, 9846481, 10677043, 11287959, 11532940 and 11 more]; PTK2B [PMID 1883394, 8125934, 9846481, 10677043, 11287959, 11972023 and 12 more]; PTK2 [PMID 1883394, 8125934, 9388267, 9706149, 9755104, 9846481 and 131 more]; RASGRP2 [PMID 1883394, 8125934, 9846481, 10677043, 10918068, 11287959 and 12 more]; SPHK1 [PMID 1883394, 8125934, 9846481, 10463951, 10677043, 11287959 and 11 more].
IFNGR1 changes the state of CALM1, CALM2, CALM3 [PMID 1883394, 8125934, 9846481, 10677043, 11287959, 11972023 and 13 more]; CAMK2A [PMID 1883394, 8125934, 9846481, 10677043, 10777564, 11287959 and 16 more]; CSNK1A1, NFATC3 [PMID 1883394, 8125934, 9630228, 9846481, 10677043, 11287959 and 11 more]; FKBP1A [PMID 1715244, 1883394, 8125934, 9846481, 10677043, 11287959 and 11 more]; MAPK1, MAPK3 [PMID 1330321, 1883394, 7898932, 7992057, 8125934, 8223433 and 86 more]; NFATC2 [PMID 1883394, 8125934, 9846481, 10677043, 10788511, 11030334 and 14 more]; NOS3 [PMID 1883394, 8125934, 9846481, 10677043, 11287959, 11972023 and 11 more]; PPP3CB [PMID 1883394, 8125934, 9846481, 10677043, 11287959, 11972023 and 11 more]; PRKCA [PMID 1883394, 8125934, 8486706, 8903320, 9296496, 9398617 and 21 more]; PRKCB [PMID 1883394, 8125934, 8903320, 9296496, 9846481, 10327068 and 16 more]; PRKCD [PMID 1883394, 8125934, 9846481, 10677043, 11171046, 11287959 and 12 more]; PRKCG [PMID 1883394, 8125934, 9296496, 9846481, 10677043, 11287959 and 12 more]; PRRT2 [PMID 1883394, 8125934, 9846481, 10677043, 11287959, 11532940 and 11 more]; PTK2B [PMID 1883394, 8125934, 9846481, 10677043, 11287959, 11972023 and 12 more]; PTK2 [PMID 1883394, 8125934, 9846481, 10583594, 10677043, 11287959 and 11 more]; RASGRP2 [PMID 1883394, 8125934, 9846481, 10677043, 10918068, 11287959 and 12 more]; SPHK1 [PMID 1883394, 8125934, 9846481, 10463951, 10677043, 11287959 and 11 more].
JAK1 changes the state of CALM1, CALM2, CALM3 [PMID 1883394, 8125934, 9846481, 10677043, 11287959, 11972023 and 13 more]; CAMK2A [PMID 1883394, 8125934, 9846481, 10677043, 10777564, 11287959 and 16 more]; CSNK1A1, NFATC3 [PMID 1883394, 8125934, 9630228, 9846481, 10677043, 11287959 and 11 more]; FKBP1A [PMID 1715244, 1883394, 8125934, 9846481, 10677043, 11287959 and 11 more]; MAPK1 [PMID 1330321, 1883394, 7898932, 7992057, 8125934, 8223433 and 87 more]; MAPK3 [PMID 1330321, 1883394, 7871433, 7898932, 7992057, 8125934 and 94 more]; NFATC2 [PMID 1883394, 8125934, 9846481, 10677043, 10788511, 11030334 and 14 more]; NOS3 [PMID 1883394, 8125934, 9846481, 10677043, 11287959, 11972023 and 11 more]; PPP3CB [PMID 1883394, 8125934, 9846481, 10677043, 11287959, 11972023 and 11 more]; PRKCA [PMID 1883394, 8125934, 8486706, 8903320, 9296496, 9398617 and 21 more]; PRKCB [PMID 1883394, 7737351, 8125934, 8903320, 9296496, 9846481 and 17 more]; PRKCD [PMID 1883394, 8125934, 9846481, 10677043, 11171046, 11287959 and 12 more]; PRKCG [PMID 1883394, 8125934, 9296496, 9846481, 10677043, 11287959 and 12 more]; PRRT2 [PMID 1883394, 8125934, 9846481, 10677043, 11287959, 11532940 and 11 more]; PTK2B [PMID 1883394, 8125934, 9846481, 10677043, 11287959, 11972023 and 12 more]; PTK2 [PMID 1883394, 8125934, 9846481, 10583594, 10677043, 11287959 and 11 more]; RASGRP2 [PMID 1883394, 8125934, 9846481, 10677043, 10918068, 11287959 and 12 more]; SPHK1 [PMID 1883394, 8125934, 9846481, 10463951, 10677043, 11287959 and 11 more].
JAK2 changes the state of CALM1, CALM2, CALM3 [PMID 1883394, 8125934, 9846481, 10677043, 11287959, 11972023 and 13 more]; CAMK2A [PMID 1883394, 8125934, 9846481, 10677043, 10777564, 11287959 and 16 more]; CSNK1A1, NFATC3 [PMID 1883394, 8125934, 9630228, 9846481, 10677043, 11287959 and 11 more]; FKBP1A [PMID 1715244, 1883394, 8125934, 9846481, 10677043, 11287959 and 11 more]; MAPK1 [PMID 1330321, 1883394, 7651428, 7898932, 7992057, 8125934 and 918 more]; MAPK3 [PMID 1330321, 1835084, 1883394, 7535768, 7651428, 7687743 and 1053 more]; NFATC2 [PMID 1883394, 8125934, 9846481, 10677043, 10788511, 11030334 and 14 more]; NOS3 [PMID 1883394, 8125934, 9846481, 10677043, 11287959, 11972023 and 11 more]; PPP3CB [PMID 1883394, 8125934, 9846481, 10677043, 11287959, 11972023 and 11 more]; PRKCA [PMID 1883394, 7612269, 8034732, 8125934, 8486706, 8903320 and 27 more]; PRKCB [PMID 1883394, 7612269, 8034732, 8125934, 8903320, 9296496 and 22 more]; PRKCD [PMID 1883394, 7499357, 7612269, 8034732, 8125934, 8749392 and 28 more]; PRKCG [PMID 1883394, 8125934, 9296496, 9846481, 10677043, 11287959 and 12 more]; PRRT2 [PMID 1883394, 8125934, 9846481, 10677043, 11287959, 11532940 and 11 more]; PTK2B [PMID 1883394, 8125934, 9846481, 10677043, 11287959, 11972023 and 12 more]; PTK2 [PMID 1883394, 8125934, 9846481, 10583594, 10677043, 10753828 and 15 more]; RASGRP2 [PMID 1883394, 7612269, 8034732, 8125934, 9846481, 10677043 and 20 more]; SPHK1 [PMID 1883394, 8125934, 9846481, 10463951, 10677043, 11287959 and 11 more].
LCK changes the state of CALM1, CALM2, CALM3 [PMID 1708307, 1883394, 8125934, 8316840, 8903320, 9115251 and 31 more]; CAMK2A [PMID 1883394, 8125934, 9846481, 10677043, 10777564, 11287959 and 16 more]; CSNK1A1, NFATC3 [PMID 1883394, 8125934, 9630228, 9846481, 10677043, 11287959 and 11 more]; FKBP1A [PMID 1715244, 1883394, 8125934, 9846481, 10677043, 11287959 and 11 more]; MAPK1 [PMID 1330321, 1883394, 7499846, 7898932, 7992057, 8125934 and 85 more]; MAPK3 [PMID 1330321, 1883394, 7898932, 7992057, 8125934, 8223433 and 84 more]; NFATC2 [PMID 1708307, 1883394, 8125934, 8316840, 8903320, 9115251 and 32 more]; NOS3 [PMID 1883394, 8125934, 9846481, 10677043, 11287959, 11972023 and 11 more]; PPP3CB [PMID 1883394, 8125934, 9846481, 10677043, 11287959, 11972023 and 11 more]; PRKCA [PMID 1708307, 1883394, 8125934, 8316840, 8319594, 8486706 and 37 more]; PRKCB [PMID 1708307, 1883394, 7737351, 8125934, 8316840, 8319594 and 34 more]; PRKCD [PMID 1708307, 1883394, 7935392, 8125934, 8316840, 8319594 and 38 more]; PRKCG [PMID 1708307, 1883394, 8125934, 8316840, 8319594, 8903320 and 31 more]; PRRT2 [PMID 1708307, 1883394, 8125934, 8316840, 8903320, 9115251 and 30 more]; PTK2B [PMID 1883394, 8125934, 9846481, 10677043, 11287959, 11972023 and 12 more]; PTK2 [PMID 1883394, 8125934, 9846481, 10446041, 10583594, 10677043 and 17 more]; RASGRP2 [PMID 1708307, 1883394, 8125934, 8316840, 8903320, 9115251 and 30 more]; SPHK1 [PMID 1883394, 8125934, 9846481, 10463951, 10677043, 11287959 and 11 more].
Each of ORAI1, TRPC3 changes the state of CALM1 [PMID 1309948, 1883394, 2457808, 2844759, 5961668, 6122609 and 83 more]; CALM2, CALM3 [PMID 1883394, 8125934, 9846481, 10677043, 11287959, 11972023 and 13 more]; CAMK2A [PMID 1883394, 8125934, 9846481, 10677043, 10777564, 11287959 and 16 more]; CSNK1A1 [PMID 1883394, 8125934, 9630228, 9846481, 10677043, 11287959 and 11 more]; FKBP1A [PMID 1715244, 1883394, 8125934, 9846481, 10677043, 11287959 and 11 more]; MAPK1, MAPK3 [PMID 1330321, 1883394, 7898932, 7992057, 8125934, 8223433 and 84 more]; NFATC2 [PMID 1309948, 1883394, 2457808, 2844759, 5961668, 6218823 and 74 more]; NFATC3 [PMID 1309948, 1883394, 2457808, 2844759, 5961668, 6218823 and 71 more]; NOS3 [PMID 1883394, 8125934, 9846481, 10677043, 11287959, 11972023 and 11 more]; PPP3CB [PMID 1309948, 1883394, 2457808, 2844759, 5961668, 6218823 and 75 more]; PRKCA [PMID 1309948, 1883394, 2457808, 2844759, 5961668, 6218823 and 82 more]; PRKCB [PMID 1309948, 1883394, 2457808, 2844759, 5961668, 6218823 and 76 more]; PRKCD [PMID 1309948, 1883394, 2457808, 2844759, 5961668, 6218823 and 68 more]; PRKCG [PMID 1883394, 8125934, 9296496, 9846481, 10677043, 11287959 and 12 more]; PRRT2 [PMID 1883394, 8125934, 9846481, 10677043, 11287959, 11532940 and 11 more]; PTK2B [PMID 1883394, 8125934, 9846481, 10677043, 11287959, 11972023 and 12 more]; PTK2 [PMID 1883394, 8125934, 9846481, 10583594, 10677043, 11287959 and 11 more]; RASGRP2 [PMID 1309948, 1883394, 2457808, 2844759, 5961668, 6218823 and 73 more]; SPHK1 [PMID 1883394, 8125934, 9846481, 10463951, 10677043, 11287959 and 11 more].
PRKCQ changes the state of CALM1, CALM2, CALM3 [PMID 1883394, 8125934, 9846481, 10677043, 11287959, 11972023 and 13 more]; CAMK2A [PMID 1883394, 8125934, 9846481, 10677043, 10777564, 11287959 and 16 more]; CSNK1A1, NFATC3 [PMID 1883394, 8125934, 9630228, 9846481, 10677043, 11287959 and 11 more]; FKBP1A [PMID 1715244, 1883394, 8125934, 9846481, 10677043, 11287959 and 11 more]; MAPK1, MAPK3 [PMID 1330321, 1381507, 1883394, 7898932, 7992057, 8125934 and 88 more]; NFATC2 [PMID 1883394, 8125934, 9846481, 10677043, 10788511, 11030334 and 14 more]; NOS3 [PMID 1883394, 8125934, 9846481, 10677043, 11287959, 11972023 and 11 more]; PPP3CB [PMID 1883394, 8125934, 9846481, 10677043, 11287959, 11972023 and 11 more]; PRKCA [PMID 1883394, 8125934, 8486706, 8903320, 9296496, 9398617 and 21 more]; PRKCB [PMID 1883394, 8125934, 8903320, 9296496, 9846481, 10327068 and 16 more]; PRKCD [PMID 1883394, 8125934, 9846481, 10677043, 11171046, 11287959 and 12 more]; PRKCG [PMID 1883394, 8125934, 9296496, 9846481, 10677043, 11287959 and 12 more]; PRRT2 [PMID 1883394, 8125934, 9846481, 10677043, 11287959, 11532940 and 11 more]; PTK2B [PMID 1883394, 8125934, 9846481, 10677043, 11287959, 11972023 and 13 more]; PTK2 [PMID 1883394, 8125934, 9846481, 10583594, 10677043, 11287959 and 11 more]; RASGRP2 [PMID 1883394, 8125934, 9846481, 10677043, 10918068, 11287959 and 12 more]; SPHK1 [PMID 1883394, 8125934, 9846481, 10463951, 10677043, 11287959 and 11 more].
RDH5 changes the state of OPN1MW, RHO [PMID 15186777].
Each of SLC24A1, SLC24A2 changes the state of CASR [PMID 7759551, 8063817, 9144337, 9478004, 9856482, 10662833 and 7 more]; CDH1 [PMID 2349235, 9628900, 10201395, 10202138, 12370292, 12600216]; CDH2 [PMID 1639850, 1837087, 2762814, 3780667, 7885471, 9655503 and 3 more]; CTNNA1, CTNND1 [PMID 1639850, 1837087, 2349235, 2762814, 3780667, 7885471 and 18 more]; CTNNB1 [PMID 1639850, 1837087, 2762814, 3780667, 7885471, 9478004 and 17 more]; JUP [PMID 1639850, 1837087, 2349235, 2762814, 3780667, 7885471 and 15 more]; RHOA [PMID 9029085, 9600933, 10779358, 11443056, 11777936, 11779461 and 13 more].
TRPC6 changes the state of CALM1 [PMID 1309948, 1883394, 2457808, 2844759, 5961668, 6122609 and 88 more]; CALM2, CALM3 [PMID 1883394, 8125934, 9846481, 10677043, 11287959, 11972023 and 13 more]; CAMK2A [PMID 1883394, 8125934, 9846481, 10677043, 10777564, 11287959 and 16 more]; CSNK1A1 [PMID 1883394, 8125934, 9630228, 9846481, 10677043, 11287959 and 11 more]; FKBP1A [PMID 1715244, 1883394, 8125934, 9846481, 10677043, 11287959 and 11 more]; MAPK1, MAPK3 [PMID 1330321, 1883394, 7898932, 7992057, 8125934, 8223433 and 84 more]; NFATC2 [PMID 1309948, 1883394, 2457808, 2844759, 5961668, 6218823 and 74 more]; NFATC3 [PMID 1309948, 1883394, 2457808, 2844759, 5961668, 6218823 and 71 more]; NOS3 [PMID 1883394, 8125934, 9846481, 10677043, 11287959, 11972023 and 11 more]; PPP3CB [PMID 1309948, 1883394, 2457808, 2844759, 5961668, 6218823 and 75 more]; PRKCA [PMID 1309948, 1883394, 2457808, 2844759, 5961668, 6218823 and 82 more]; PRKCB [PMID 1309948, 1883394, 2457808, 2844759, 5961668, 6218823 and 76 more]; PRKCD [PMID 1309948, 1883394, 2457808, 2844759, 5961668, 6218823 and 68 more]; PRKCG [PMID 1883394, 8125934, 9296496, 9846481, 10677043, 11287959 and 12 more]; PRRT2 [PMID 1883394, 8125934, 9846481, 10677043, 11287959, 11532940 and 11 more]; PTK2B [PMID 1883394, 8125934, 9846481, 10677043, 11287959, 11972023 and 12 more]; PTK2 [PMID 1883394, 8125934, 9846481, 10583594, 10640419, 10677043 and 17 more]; RASGRP2 [PMID 1309948, 1883394, 2457808, 2844759, 5961668, 6218823 and 73 more]; SPHK1 [PMID 1883394, 8125934, 9846481, 10463951, 10677043, 11287959 and 11 more].
TRPV6 changes the state of CALM1 [PMID 1309948, 1883394, 2457808, 2844759, 5961668, 6122609 and 89 more]; CALM2, CALM3 [PMID 1883394, 8125934, 9846481, 10677043, 11287959, 11972023 and 13 more]; CAMK2A [PMID 1883394, 8125934, 9846481, 10677043, 10777564, 11287959 and 16 more]; CSNK1A1 [PMID 1883394, 8125934, 9630228, 9846481, 10677043, 11287959 and 11 more]; FKBP1A [PMID 1715244, 1883394, 8125934, 9846481, 10677043, 11287959 and 11 more]; MAPK1, MAPK3 [PMID 1330321, 1883394, 7898932, 7992057, 8125934, 8223433 and 84 more]; NFATC2 [PMID 1309948, 1883394, 2457808, 2844759, 5961668, 6218823 and 74 more]; NFATC3 [PMID 1309948, 1883394, 2457808, 2844759, 5961668, 6218823 and 71 more]; NOS3 [PMID 1883394, 8125934, 9846481, 10677043, 11287959, 11972023 and 11 more]; PPP3CB [PMID 1309948, 1883394, 2457808, 2844759, 5961668, 6218823 and 75 more]; PRKCA [PMID 1309948, 1883394, 2457808, 2844759, 5961668, 6218823 and 82 more]; PRKCB [PMID 1309948, 1883394, 2457808, 2844759, 5961668, 6218823 and 76 more]; PRKCD [PMID 1309948, 1883394, 2457808, 2844759, 5961668, 6218823 and 69 more]; PRKCG [PMID 1883394, 8125934, 9296496, 9846481, 10677043, 11287959 and 12 more]; PRRT2 [PMID 1883394, 8125934, 9846481, 10677043, 11287959, 11532940 and 11 more]; PTK2B [PMID 1883394, 8125934, 9846481, 10677043, 11287959, 11972023 and 12 more]; PTK2 [PMID 1883394, 8125934, 9846481, 10583594, 10640419, 10677043 and 51 more]; RASGRP2 [PMID 1309948, 1883394, 2457808, 2844759, 5961668, 6218823 and 73 more]; SPHK1 [PMID 1883394, 8125934, 9846481, 10463951, 10677043, 11287959 and 11 more].
ZAP70 changes the state of CALM1, CALM2, CALM3 [PMID 1708307, 1883394, 8125934, 8316840, 8903320, 9115251 and 31 more]; CAMK2A [PMID 1883394, 8125934, 9846481, 10677043, 10777564, 11287959 and 16 more]; CSNK1A1, NFATC3 [PMID 1883394, 8125934, 9630228, 9846481, 10677043, 11287959 and 11 more]; FKBP1A [PMID 1715244, 1883394, 8125934, 9846481, 10677043, 11287959 and 11 more]; MAPK1, MAPK3 [PMID 1330321, 1883394, 7898932, 7992057, 8125934, 8223433 and 84 more]; NFATC2 [PMID 1708307, 1883394, 8125934, 8316840, 8903320, 9115251 and 32 more]; NOS3 [PMID 1883394, 8125934, 9846481, 10677043, 11287959, 11972023 and 11 more]; PPP3CB [PMID 1883394, 8125934, 9846481, 10677043, 11287959, 11972023 and 11 more]; PRKCA [PMID 1708307, 1883394, 8125934, 8316840, 8319594, 8486706 and 37 more]; PRKCB [PMID 1708307, 1883394, 8125934, 8316840, 8319594, 8903320 and 33 more]; PRKCD [PMID 1708307, 1883394, 7935392, 8125934, 8316840, 8319594 and 37 more]; PRKCG [PMID 1708307, 1883394, 8125934, 8316840, 8319594, 8903320 and 31 more]; PRRT2 [PMID 1708307, 1883394, 8125934, 8316840, 8903320, 9115251 and 30 more]; PTK2B [PMID 1883394, 8125934, 9846481, 10677043, 11287959, 11972023 and 12 more]; PTK2 [PMID 1883394, 8125934, 9846481, 10583594, 10677043, 11287959 and 11 more]; RASGRP2 [PMID 1708307, 1883394, 8125934, 8316840, 8903320, 9115251 and 30 more]; SPHK1 [PMID 1883394, 8125934, 9846481, 10463951, 10677043, 11287959 and 11 more].
GRK1 controls phosphorylation of RHO [PMID 1387789, 3014340, 3164688, 8626439, 8812493, 11754336 and 4 more].
Each of CD247, CD3D, CD3E, CD3G, CD4, CNGA3, CNGB3, FLNA, GNAI1, GNAI2, GNAI3, GNAO1, GNAZ, HLA-DRA, HLA-DRB1, IFNG, IFNGR1, JAK1, JAK2, LCK, PRKCQ, SH3BP2, TRAC, TRBC1, ZAP70 catalyses a step that precedes the step catalysed by SLC24A1, SLC24A2 [PMID 1883394, 8125934, 9846481, 10677043, 11287959, 11972023 and 11 more].
Each of CNGA1, CNGB1 catalyses a step that precedes the step catalysed by SLC24A1, SLC24A2 [PMID 1379636, 1883394, 2422346, 2457685, 2578616, 7682292 and 27 more].
LRAT catalyses a step that precedes the step catalysed by RPE65 [PMID 9920938, 15186777, 15314061, 16828753, 18316031, 19049981 and 3 more].
Each of ORAI1, TRPC3, TRPC6, TRPV6 catalyses a step that precedes the step catalysed by SLC24A1, SLC24A2 [PMID 1309948, 1883394, 2457808, 2844759, 5961668, 6218823 and 73 more].
RDH12 catalyses a step that precedes the step catalysed by LRAT [PMID 1503811, 12226107, 12372410, 12407145, 14596594, 15258582 and 2 more].
RPE65 catalyses a step that precedes the step catalysed by RDH5 [PMID 10369264, 15186777, 19049981, 20801113, 21493626].
Each of SLC24A1, SLC24A2 catalyses a step that precedes the step catalysed by CD247, CD3D, CD3E, CD3G, CD4, CNGA3, CNGB3, FLNA, GNAI1, GNAI2, GNAI3, GNAO1, GNAZ, HLA-DRA, HLA-DRB1, IFNG, IFNGR1, JAK1, JAK2, LCK, PRKCQ, SH3BP2, TRAC, TRBC1, ZAP70 [PMID 1883394, 8125934, 9846481, 10677043, 11287959, 11972023 and 11 more]; CDH2, CTNNA1, CTNNB1, CTNND1, JUP [PMID 11228159, 11466312, 12600216, 15247242]; CNGA1, CNGB1 [PMID 1379636, 1883394, 2422346, 2457685, 2578616, 7682292 and 27 more]; ORAI1, TRPC3, TRPC6, TRPV6 [PMID 1309948, 1883394, 2457808, 2844759, 5961668, 6218823 and 73 more].
Lecithin is consumed under control of LRAT.
GTP is consumed under control of GUCA1A, GUCA1B, GUCA1C, GUCY2D, GUCY2F [PMID 9571173].
11-cis-retinol is consumed under control of RDH5 [PMID 1503811, 7836368, 8884265, 10369264, 10617778, 11053295 and 5 more].
3',5'-cyclic GMP is consumed under control of GNAT1, PDE6A, PDE6B, PDE6G [PMID 1720239, 1722240, 2155175, 2161380, 2473195, 2835761 and 8 more].
all-trans-retinol is consumed under control of LRAT [PMID 9920938, 11381255, 15314061, 16939223, 17011878, 18055821 and 2 more].
all-trans-retinal is consumed under control of RDH12 [PMID 10753906, 12226107, 15258582, 15322982, 15865448, 16269441 and 1 more].
GTP is used to produce 3',5'-cyclic GMP [PMID 9571173].
11-cis-retinol is used to produce 11-cis-retinal [PMID 1503811, 7836368, 10369264, 12226107, 12367507, 12372410 and 5 more].
all-trans-retinal is used to produce all-trans-retinol [PMID 9705317, 10753906, 11245473, 12036956, 12226107, 12680773 and 3 more].
Each of GNAT1, PDE6A, PDE6B, PDE6G controls production of disodium 5'-guanylate.
Each of GUCA1A, GUCA1B, GUCA1C, GUCY2D, GUCY2F controls production of 3',5'-cyclic GMP [PMID 1356371, 7777544, 7983048, 9119368, 9571173, 10037746 and 1 more].
RDH12 controls production of all-trans-retinol [PMID 1503811, 10753906, 12226107, 12372410, 12435598, 15258582 and 3 more].
RDH5 controls production of 11-cis-retinal [PMID 1503811, 7836368, 8884265, 10369264, 10617778, 12226107 and 2 more].
RPE65 controls production of 11-cis-retinol [PMID 15186777, 19049981, 19490105, 21493626].
Lecithin reacts with all-trans-retinol.
Each of CD247, CD3D, CD3E, CD3G, CD4, FLNA, GNAI1, GNAI2, GNAI3, GNAO1, GNAZ, HLA-DRA, HLA-DRB1, IFNG, IFNGR1, JAK1, JAK2, LCK, ORAI1, PRKCQ, SH3BP2, TRAC, TRBC1, TRPC3, TRPC6, TRPV6, ZAP70 controls transport of the chemical Ca ++ [PMID 1883394, 8125934, 9846481, 10677043, 11287959, 11972023 and 10 more].
Each of CNGA1, CNGA3, CNGB1, CNGB3 controls transport of the chemical Ca ++ [PMID 1883394, 8125934, 9846481, 10677043, 11287959, 11972023 and 10 more]; sodium atom [PMID 15790924].
Each of SLC24A1, SLC24A2 controls transport of the chemical Ca ++, potassium atom, sodium atom [PMID 12600216].
Found in complexes with one another: GNAT1, GNB1, GNGT1, RHO [PMID 9739091, 25733868].
Found in complexes with one another: GNAT1, PDE6G.
Found in complexes with one another: RHO, SAG.
Found in complexes with one another: GUCA1A, GUCY2D.
Found in complexes with one another: GUCA1B, GUCY2D.
Found in complexes with one another: GUCA1C, GUCY2D.
Found in complexes with one another: GUCA1A, GUCY2F.
Found in complexes with one another: GUCA1B, GUCY2F.
Found in complexes with one another: GUCA1C, GUCY2F.
Found in complexes with one another: PDE6A, PDE6B, PDE6G.
Found in complexes with one another: GNB5, RGS9, RGS9BP.
Found in complexes with one another: CNGA1, CNGB1.

Genes (85): CALM1, CALM2, CALM3, CAMK2A, CASR, CD247, CD3D, CD3E, CD3G, CD4, CDH1, CDH2, CNGA1, CNGA3, CNGB1, CNGB3, CSNK1A1, CTNNA1, CTNNB1, CTNND1, FKBP1A, FLNA, GNAI1, GNAI2, GNAI3, GNAO1, GNAT1, GNAZ, GNB1, GNB5, GNGT1, GRK1, GUCA1A, GUCA1B, GUCA1C, GUCY2D, GUCY2F, HLA-DRA, HLA-DRB1, IFNG, IFNGR1, JAK1, JAK2, JUP, LCK, LRAT, MAPK1, MAPK3, NFATC2, NFATC3, NOS3, OPN1MW, ORAI1, PDE6A, PDE6B, PDE6G, PPP3CB, PRKCA, PRKCB, PRKCD, PRKCG, PRKCQ, PRKG1, PRRT2, PTK2, PTK2B, RASGRP2, RDH12, RDH5, RGS9, RGS9BP, RHO, RHOA, RPE65, SAG, SH3BP2, SLC24A1, SLC24A2, SPHK1, TRAC, TRBC1, TRPC3, TRPC6, TRPV6, ZAP70
Small molecules (11): 11-cis-retinal; 11-cis-retinol; 3',5'-cyclic GMP; Ca ++; GTP; Lecithin; all-trans-retinal; all-trans-retinol; disodium 5'-guanylate; potassium atom; sodium atom